Growth, Stoichiometry, and Palatability of Suaeda salsa From Different Habitats Are Demonstrated by Differentially Expressed Proteins and Their Enriched Pathways
Growth, Stoichiometry, and Palatability of Suaeda salsa From Different Habitats Are Demonstrated by Differentially Expressed Proteins and Their Enriched Pathways. Ye Song, et al. Front Plant Sci. 2021;12:733882. PMC8440984, F9

Phenylpropanoid synthesis pathway and differential protein expression. The red box represents the upregulated protein; the green box represents the down-regulated protein; the yellow box contains both up- and downregulated proteins.
